Pathway figure: AITC metabolism through the mercapturic acid pathway
Paper: Allyl isothiocyanate as a cancer chemopreventive phytochemical. Yuesheng Zhang. Mol Nutr Food Res. ;54(1):127. PMC2814364, Figure 2

Caption: AITC metabolism through the mercapturic acid pathway. GST, glutathione S-transferase; γ-GT, γ-glutamyltranspeptidase; CG, cysteinylglycinase; AT, N-acetyltransferase.
